Candidate Homo sapiens genes, from OCR of the figure and alias matching: AIMP2

Caption: Inflammatory cytokines initiate the activation of the PI3K (phosphoinositide 3 kinase) pathway, phosphorylate the JAK-STAT (Janus kinases, signal transducer and activator of transcription proteins) factors, which activate the NF-κB (nuclear factor kappa-light-chain-enhancer of activated B cells) pathway and enhance the production of ROS leading to apoptosis. p38 MAPK (a mitogen-activated protein kinase) is involved in the AD mechanism which includes the cytokine activation of p38 MAPK in microglia, leads to the increased production of proinflammatory cytokines which initiates the inflammatory process, and the cytokines also initiate the activation of p28 MAPK in astrocytes and neurons, which further escalates the inflammation. All these events lead to hyperphosphorylation, inhibition of long-term potentiation, apoptosis and synaptic dysfunction. NF-кB is a regulated transcription factor, involved in the regulation of inflammation, cellular growth, immune function and apoptosis. Free radical production led to the activation of IKB which phosphorylates the NFкB inhibitor, initiates the proteasomal degradation of IKB (IkappaB kinase) and the liberation of NFкB which translocates into the nucleus and binds to the DNA responsive element. Together with the coadjuvant and other activators, the increased expression of proinflammatory cytokines is triggered and neuroinflammation is supported, which causes the degeneration of neurons and eventually leads to the progression of AD (created with http://BioRender.com/).
Paper: Inflammation and Alzheimer's Disease: Mechanisms and Therapeutic Implications by Natural Products. Mashoque Ahmad Rather, et al. Mediators Inflamm. 2021;2021:9982954. PMC8352708, F2
Pathway figure: Inflammation and Alzheimer's Disease: Mechanisms and Therapeutic Implications by Natural Products
